TUBA3C: innate immunity interactions
Curated in InnateDB. Organism: Homo sapiens.

- TUBA3C interacts with IL7R (physical association). anti bait coimmunoprecipitation, CD4-positive helper T cell, PMID 20167604
- TUBA3C interacts with NMI (physical association). pull down, T cell, embryonic kidney cell line, PMID 16189514; affinity chromatography technology, PMID 16189514
- TUBA3C interacts with TSGA10 (physical association). affinity chromatography technology, macrophage, peripheral blood, PMID 20797700
- Ubiquitination reaction involving TUBA3C and UBB (ubiquitination reaction). ubiquitinase assay, T cell, T-lymphocyte cell line, PMID 24816145
- ZNF384 interacts with TUBA3C (physical association). anti tag coimmunoprecipitation, epithelial cell, embryonic kidney cell line, PMID 26186194